NPRL3
Organism: Homo sapiens

Complexes listed under this subunit:
DEPDC5, NPRL3, RRAGA, NPRL2, RRAGC [PDB; PDB:6ces]
GATOR1: DEPDC5, NPRL3, NPRL2 [CORUM, ComplexPortal, KEGG-MEDICUS, PDB, SIGNOR; PMID 23723238, 14755292; PDB:6cet]
LAMTOR5 x2, DEPDC5, LAMTOR4 x2, NPRL3, LAMTOR1 x2, RRAGA x2, NPRL2, RRAGC x2, LAMTOR3 x2, LAMTOR2 x2 [PDB; PDB:7t3c, PDB:7t3a, PDB:7t3b]